Reaction: alpha-D-Gal-(1->4)-beta-D-Gal-(1<->1')-Cer(d18:1(4E)) + H2O = alpha-D-galactose + a cerebroside
Not balanced or not checked.
Compounds:
- alpha-D-Gal-(1->4)-beta-D-Gal-(1<->1')-Cer(d18:1(4E)) (MNXM1104230; chebi:143595), C31H56NO13*, charge 0, SMILES [*]C(=O)N[C@@H](CO[C@@H]1O[C@H](CO)[C@H](O[C@H]2O[C@H](CO)[C@H](O)[C@H](O)[C@H]2O)[C@H](O)[C@H]1O)[C@H](O)/C=C/CCCCCCCCCCCCC
- H2O (WATER; mnx:WATER), H2O, charge 0, SMILES [H]O[H]
- alpha-D-galactose (MNXM1364486; chebi:28061), C6H12O6, charge 0, SMILES OC[C@H]1O[C@H](O)[C@H](O)[C@@H](O)[C@H]1O
- a cerebroside (MNXM96917; metacycM:Cerebrosides), C10H17NO8*2, charge 0, SMILES [*]C(=O)N[C@@H](CO[C@@H]1O[C@H](CO)C(O)[C@H](O)[C@H]1O)[C@@H]([*])O

The same reaction in each source database:
- ModelSEED: H2O + Digalactosylceramide = alpha-D-Galactose + Cerebroside

Names: Digalactosylceramide galactohydrolase; R04019; alpha-galactosidase
EC numbers: 3.2.1.22 (alpha-galactosidase)
Source identifiers: ModelSEED rxn15445
MetaNetX MNXR173364
